Complex: Ku70:Ku80 complex
Organism: Mus musculus
Complex Portal accession: CPX-2047
Also called: Ku70:Ku86 complex; G22P1:G22P2 complex; Ku complex
Assembly: Heterodimer

Single-stranded DNA-dependent 3-prime to 5-prime ATP-dependent helicase complex which binds preferentially to fork-like ends of double-stranded DNA in a cell cycle-dependent manner. Also has 5-prime-deoxyribose-5-phosphate lyase activity, nicking DNA 3-prime of an abasic site by a mechanism involving a Schiff base covalent intermediate with the a basic site. However, its main function appears to be the recruitment of several factors with enzymatic activities to DNA double stranded breaks (DSBs). Required for DNA double stranded break repair, chromosome maintenance, transcription regulation, V(D)J recombination, and activating DNA-PK.

Properties: Forms a dyad-symmetrical molecule with a preformed ring that encircles duplex DNA. The binding site can cradle two full turns of DNA while encircling only the central 3-4 base pairs. A broken DNA end is able to thread through the channel formed by the complex, whilst unbroken DNA cannot bind in this manner, ensuring exquisitely specific DSB recognition.

Gene Ontology: recombinational repair (GO:0000725); ATP binding (GO:0005524); double-stranded DNA binding (GO:0003690); Ku70:Ku80 complex (GO:0043564); 5'-deoxyribose-5-phosphate lyase activity (GO:0051575); DNA helicase activity (GO:0003678); double-strand break repair via nonhomologous end joining (GO:0006303)

Components:
- Xrcc6 (DNA repair protein Ku70, UniProt P23475), 1 copy
- Xrcc5 (DNA repair protein Ku80, UniProt P27641), 1 copy

EC: 3.6.4, 4.2.99
Evidence: biological system reconstruction evidence based on orthology evidence used in manual assertion (ECO:0005544)
References: PMID 12518983